Pathway figure: The JAK/STAT pathways contain various factors, including STAT5, which leads to myeloid activation, or STAT3, which upregulates transcription of the gene ZNF341
Paper: Inborn Errors of Immunity Presenting with Early-Onset Severe Atopy. Nipat Chuleerarux, et al. Medicina (Kaunas). 2025 Jan;61(1). PMC11767231, F2
Candidate Homo sapiens genes, from OCR of the figure and alias matching: STAT1, STAT3, STAT5B, JAK1, JAK2, ZNF341

Caption: (a) The JAK/STAT pathways contain various factors, including STAT5, which leads to myeloid activation, or STAT3, which upregulates transcription of the gene ZNF341. (b) TGF-β signaling activates ERBIN/STAT3 complexes, inhibiting SMAD transport into the cell nucleus
